Organism: Streptococcus pyogenes serotype M2 (strain MGAS10270)

Member: Probable tRNA sulfurtransferase, gene thiI (MGAS10270_Spy0687), UniProt Q1JHI4, EC 2.8.1.4
  [ThiI sulfur-carrier protein]-S-sulfanyl-L-cysteine + a uridine in tRNA + 2 reduced [2Fe-2S]-[ferredoxin] + ATP + H(+) = [ThiI sulfur-carrier protein]-L-cysteine + a 4-thiouridine in tRNA + 2 oxidized [2Fe-2S]-[ferredoxin] + AMP + diphosphate [RHEA:24176]
  [ThiS sulfur-carrier protein]-C-terminal Gly-Gly-AMP + S-sulfanyl-L-cysteinyl-[cysteine desulfurase] + AH2 = [ThiS sulfur-carrier protein]-C-terminal-Gly-aminoethanethioate + L-cysteinyl-[cysteine desulfurase] + A + AMP + 2 H(+) [RHEA:43340]
  Location: Cytoplasm
  Function: Catalyzes the ATP-dependent transfer of a sulfur to tRNA to produce 4-thiouridine in position 8 of tRNAs, which functions as a near-UV photosensor. Also catalyzes the transfer of sulfur to the sulfur carrier protein ThiS, forming ThiS-thiocarboxylate. This is a step in the synthesis of thiazole, in the thiamine biosynthesis pathway. The sulfur is donated as persulfide by IscS.
  Evidence for the pathway: by sequence model

Pathway: thiamine diphosphate biosynthesis (cofactor biosynthesis) in Streptococcus pyogenes serotype M2 (strain MGAS10270).
